Solute carrier family 41
Organism: Homo sapiens
Source: HGNC, mainclass

Members (3):
SLC41A1, SLC41A2, SLC41A3